A KEGG ortholog group

Functional classification:
* KEGG Orthology (KO) > Brite Hierarchies > Protein families: genetic information processing > Transfer RNA biogenesis
* KEGG Orthology (KO) > Brite Hierarchies > Protein families: genetic information processing > Mitochondrial biogenesis
* Transfer RNA biogenesis > Eukaryotic type > 3'processing and CCA adding factors > 3'processing factors
* Mitochondrial biogenesis > Mitochondrial DNA transcription, translation, and replication factors > Mitochondrial transcription and translation factors > Other mitochondrial DNA transcription and translation factors

Name of this ortholog: pentatricopeptide repeat domain-containing protein 1
KEGG ortholog K17710
Symbol: PTCD1

Genes in model organisms:
* Homo sapiens (human): ATP5MF-PTCD1, PTCD1
* Mus musculus (house mouse): Ptcd1
* Drosophila melanogaster (fruit fly): CG4611
* Arabidopsis thaliana (thale cress): AT2G01740, EMB2794, AT2G18940, AT5G25630
* Rattus norvegicus (rat): Ptcd1
* Danio rerio (zebrafish): ptcd1
* Oryza sativa japonica (Japanese rice): 136351088, 4327187, 4341324

References:
* Sanchez MI et al. RNA processing in human mitochondria. Cell Cycle 10:2904-16 (2011) doi:10.4161/cc.10.17.17060
